Organisms with evidence: Catharanthus roseus, Rauvolfia serpentina
Source: MetaCyc

Steps:
1. 3-α(S)-strictosidine + H2O => strictosidine aglycone + D-glucopyranose (EC 3.2.1.105)
   enzyme: strictosidine β-glucosidase [Catharanthus roseus], encoded by SGD (Q9M7N7); located in endoplasmic reticulum lumen
   enzyme: strictosidine glucosidase [Rauvolfia serpentina], encoded by SGR1 (Q8GU20); inhibited by serpentine, Cu2+
2. strictosidine aglycone => cathenamine + H2O (spontaneous)
3. cathenamine <=> 4,21-dehydrogeissoschizine (spontaneous)
4. 4,21-dehydrogeissoschizine + NADPH => 19E-geissoschizine + NADP+ (EC 1.3.1.36)
   enzyme: geissoschizine synthase [Catharanthus roseus], encoded by GS1 (Caros006689)
5. 19E-geissoschizine + H+ + oxygen + a reduced [NADPH-hemoprotein reductase] => intermediate I + 2 H2O + an oxidized [NADPH-hemoprotein reductase] (EC 1.14.19.M23)
   enzyme: geissoschizine oxidase [Catharanthus roseus], encoded by CYP71D1V1 (Caros007686)
6. intermediate I + NADPH + H+ => intermediate II + NADP+
   enzyme: Redox 1 [Catharanthus roseus], encoded by Redox1 (Caros018180)
7. intermediate II + NADPH + H+ => stemmadenine + NADP+
   enzyme: Redox 2 [Catharanthus roseus], encoded by Redox2 (Caros002920)
8. stemmadenine + acetyl-CoA => stemmadenine acetate + coenzyme A (EC 2.3.1.M59)
   enzyme: stemmadenine O-acetyltransferase [Catharanthus roseus], encoded by SAT (A0A2P1GIW7)
9. stemmadenine acetate + oxygen => precondylocarpine acetate + hydrogen peroxide (EC 1.21.3.M1)
   enzyme: precondylocarpine acetate synthase [Catharanthus roseus], encoded by PAS (A0A2S1XB67); cofactors: FAD; located in vacuole
10. precondylocarpine acetate + NADPH + H+ => dihydroprecondylocarpine acetate + NADP+ (EC 1.3.1.M18)
   enzyme: dehydroprecondylocarpine acetate synthase [Catharanthus roseus], encoded by DPAS (Caros004542); located in cytosol
11. dihydroprecondylocarpine acetate <=> dihydroprecondylocarpine acetate (enamine form) (spontaneous)
12. dihydroprecondylocarpine acetate (enamine form) => dehydrosecodine + acetate + H+
   enzyme: dihydroprecondylocarpine acetate deacetylase [Catharanthus roseus], encoded by CS (Caros025416), TS (A0A2P1GIW3)
13. dehydrosecodine => tabersonine
   enzyme: tabersonine synthase [Catharanthus roseus], encoded by TS (A0A2P1GIW3)
14. tabersonine + oxygen + a reduced [NADPH-hemoprotein reductase] => 16-hydroxytabersonine + H2O + an oxidized [NADPH-hemoprotein reductase] (EC 1.14.14.103)
   enzyme: tabersonine 16-hydroxylase [Catharanthus roseus], encoded by CYP71D12 (P98183)
15. S-adenosyl-L-methionine + 16-hydroxytabersonine => H+ + S-adenosyl-L-homocysteine + 16-methoxytabersonine (EC 2.1.1.94)
   enzyme: 16-hydroxytabersonine-O-methyltransferase [Catharanthus roseus], encoded by 16OMT (B0EXJ8); inhibited by S-adenosyl-L-homocysteine; located in cytosol
16. 16-methoxytabersonine + a reduced [NADPH-hemoprotein reductase] + oxygen => (3R)-3-hydroxy-16-methoxy-1,2-didehydro-2,3-dihydrotabersonine + an oxidized [NADPH-hemoprotein reductase] + H2O (EC 1.14.14.50)
   enzyme: 16-methoxytabersonine 3-oxygenase [Catharanthus roseus], encoded by T3O (I1TEM1)
17. (3R)-3-hydroxy-16-methoxy-1,2-didehydro-2,3-dihydrotabersonine + a reduced unknown electron carrier => (3R)-3-hydroxy-16-methoxy-2,3-dihydrotabersonine + an oxidized unknown electron carrier (EC 1.1.99.41)
   enzyme: (3R)-1,2-didehydro-3-hydroxy-16-methoxy-2,3-dihydrotabersonine 1,2-reductase [Catharanthus roseus], encoded by T3R (A0A0H3WJF8)
18. S-adenosyl-L-methionine + (3R)-3-hydroxy-16-methoxy-2,3-dihydrotabersonine => S-adenosyl-L-homocysteine + deacetoxyvindoline + H+ (EC 2.1.1.99)
   enzyme: 16-methoxy-2,3-dihydro-3-hydroxy-tabersonine-N-methyltransferase [Catharanthus roseus], encoded by NMT (E3UTU0); located in chloroplast thylakoid membrane
19. deacetoxyvindoline + 2-oxoglutarate + oxygen => 17-O-deacetylvindoline + succinate + CO2 (EC 1.14.11.20)
   enzyme: desacetoxyvindoline 4-hydroxylase, gene not recorded; cofactors: Fe2+; activated by L-ascorbate; inhibited by 17-O-deacetylvindoline, succinate
   enzyme: desacetoxyvindoline 4-hydroxylase [Catharanthus roseus], encoded by D4H
20. 17-O-deacetylvindoline + acetyl-CoA => vindoline + coenzyme A (EC 2.3.1.107)
   enzyme: deacetylvindoline 4-O-acetyltransferase, gene not recorded; inhibited by secologanin, tryptamine, coenzyme A, vindoline, tabersonine
   enzyme: deacetylvindoline 4-O-acetyltransferase [Catharanthus roseus], encoded by DAT
21. vindoline + catharanthine + hydrogen peroxide => α-3',4'-anhydrovinblastine radical + 2 H2O (EC 1.11.1.-)
   enzyme: α-3',4'-anhydrovinblastine synthase, gene not recorded; cofactors: ferriheme b
22. α-3',4'-anhydrovinblastine radical + a reduced unknown electron carrier => α-3',4'-anhydrovinblastine + an oxidized unknown electron carrier
   no enzyme is linked to this step in the database
23. α-3',4'-anhydrovinblastine + H2O => vinblastine
   no enzyme is linked to this step in the database
24. vinblastine + oxygen => vincristine + H2O + 2 H+
   no enzyme is linked to this step in the database
25. tabersonine + a reduced [NADPH-hemoprotein reductase] + oxygen => (3R)-3-hydroxy-1,2-didehydro-2,3-dihydrotabersonine + an oxidized [NADPH-hemoprotein reductase] + H2O (EC 1.14.14.50)
   enzyme: tabersonine 3-oxygenase [Catharanthus roseus], encoded by T3O (I1TEM1)
   follows step 13
26. (3R)-3-hydroxy-1,2-didehydro-2,3-dihydrotabersonine + a reduced unknown electron carrier => N-demethylvindolidine + an oxidized unknown electron carrier (EC 1.1.99.41)
   enzyme: 1,2-didehydro-3-hydroxy-2,3-dihydrotabersonine reductase [Catharanthus roseus], encoded by T3R (A0A0H3WJF8)
27. S-adenosyl-L-methionine + N-demethylvindolidine => S-adenosyl-L-homocysteine + vindolidine + H+ (EC 2.1.1.99)
   enzyme: 2,3-dihydro-3-hydroxy-tabersonine-N-methyltransferase [Catharanthus roseus], encoded by NMT (E3UTU0); located in chloroplast thylakoid membrane
28. vindolidine + 2-oxoglutarate + oxygen => deacetylvindorosine + succinate + CO2 (EC 1.14.11.20)
   enzyme: desacetoxyvindorosine 4-hydroxylase, gene not recorded (protein desacetoxyvindoline 4-hydroxylase); cofactors: Fe2+; activated by L-ascorbate; inhibited by 17-O-deacetylvindoline, succinate
   enzyme: desacetoxyvindorosine 4-hydroxylase [Catharanthus roseus], encoded by D4H
29. deacetylvindorosine + acetyl-CoA => vindorosine + coenzyme A (EC 2.3.1.107)
   enzyme: deacetylvindorosine 4-O-acetyltransferase, gene not recorded (protein deacetylvindoline 4-O-acetyltransferase); inhibited by tryptamine, secologanin, tabersonine, coenzyme A, vindoline
   enzyme: deacetylvindorosine 4-O-acetyltransferase [Catharanthus roseus], encoded by DAT
30. dehydrosecodine => catharanthine
   enzyme: catharanthine synthase [Catharanthus roseus], encoded by CS (Caros025416)
   follows step 12

Genes (18): SGD, SGR1, GS1, CYP71D1V1, Redox1, Redox2, SAT, PAS, DPAS, CS, TS, CYP71D12, 16OMT, T3O, T3R, NMT, D4H, DAT

This is the pathway vindoline, vindorosine and vinblastine biosynthesis

Identifier: PWY-5292
Pathway class: Indole Alkaloid Biosynthesis; Terpenoid Alkaloid Biosynthesis
Linked pathways: tabersonine -> secologanin and strictosidine biosynthesis
Expected taxonomic range: Apocynaceae
Expected taxonomic range: Apocynaceae
